MNXR120388: nitroarene dioxygenase

Reaction: nitrite + 4-nitrocatechol + H(+) + NAD(+) = NADH + 1,3-dinitrobenzene + O2
Mass and charge balanced.
Compounds:
- nitrite (MNXM107; chebi:16301), NO2, charge -1, SMILES O=N[O-]
- 4-nitrocatechol (MNXM1982; chebi:57730), C6H4NO4, charge -1, SMILES O=[N+]([O-])C1=CC=C([O-])C(O)=C1
- H(+) (MNXM1; mnx:PROTON), H, charge 1, SMILES [H+]
- NAD(+) (MNXM8; chebi:57540), C21H26N7O14P2, charge -1, SMILES NC(=O)C1=CC=C[N+]([C@@H]2O[C@H](COP(=O)([O-])OP(=O)([O-])OC[C@H]3O[C@@H](N4C=NC5=C4N=CN=C5N)[C@H](O)[C@@H]3O)[C@@H](O)[C@H]2O)=C1
- NADH (MNXM10; chebi:57945), C21H27N7O14P2, charge -2, SMILES NC(=O)C1=CN([C@@H]2O[C@H](COP(=O)([O-])OP(=O)([O-])OC[C@H]3O[C@@H](N4C=NC5=C4N=CN=C5N)[C@H](O)[C@@H]3O)[C@@H](O)[C@H]2O)C=CC1
- 1,3-dinitrobenzene (MNXM32289; chebi:51397), C6H4N2O4, charge 0, SMILES O=[N+]([O-])C1=CC=CC([N+](=O)[O-])=C1
- O2 (MNXM735438; chebi:15379), O2, charge 0, SMILES O=O
EC numbers: 1.14.12.23 (nitroarene dioxygenase)

The same reaction in each source database:
- MetaCyc RXN-16800: 1,3-dinitrobenzene + dioxygen + NADH => 4-nitrocatechol + nitrite + NAD+
- Rhea 57788: 1,3-dinitrobenzene + NADH + O2 = 4-nitrocatechol + nitrite + NAD(+) + H(+)
- ModelSEED rxn46664: NADH + O2 + H+ + 1,3-dinitrobenzene = NAD + Nitrite + 4-Nitrocatechol
